enterobactin C-glucosyltransferase
Rhea reaction RHEA:59096

Enzyme classification: EC 2.4.1.369, enterobactin C-glucosyltransferase
Equation: monoglucosyl-enterobactin + UDP-alpha-D-glucose = diglucosyl-enterobactin + UDP + H(+)
Left side:
- monoglucosyl-enterobactin: CHEBI:142958; formula C36H37N3O20, charge 0; SMILES O=C(N[C@H]1COC(=O)[C@@H](NC(=O)c2cccc(O)c2O)COC(=O)[C@@H](NC(=O)c2cc([C@@H]3O[C@H](CO)[C@@H](O)[C@H](O)[C@H]3O)cc(O)c2O)COC1=O)c1cccc(O)c1O
- UDP-alpha-D-glucose [UDP-α-D-glucose(2−)]: CHEBI:58885; formula C15H22N2O17P2, charge -2; SMILES O=c1ccn([C@@H]2O[C@H](COP(=O)([O-])OP(=O)([O-])O[C@H]3O[C@H](CO)[C@@H](O)[C@H](O)[C@H]3O)[C@@H](O)[C@H]2O)c(=O)[nH]1
Right side:
- diglucosyl-enterobactin: CHEBI:142959; formula C42H47N3O25, charge 0; SMILES O=C(N[C@H]1COC(=O)[C@@H](NC(=O)c2cc([C@@H]3O[C@H](CO)[C@@H](O)[C@H](O)[C@H]3O)cc(O)c2O)COC(=O)[C@@H](NC(=O)c2cc([C@@H]3O[C@H](CO)[C@@H](O)[C@H](O)[C@H]3O)cc(O)c2O)COC1=O)c1cccc(O)c1O
- UDP [UDP(3−)]: CHEBI:58223; formula C9H11N2O12P2, charge -3; SMILES O=c1ccn([C@@H]2O[C@H](COP(=O)([O-])OP(=O)([O-])[O-])[C@@H](O)[C@H]2O)c(=O)[nH]1
- H(+) [hydron]: CHEBI:15378; formula H, charge 1; SMILES [H+]
Reaction SMILES (left to right): O=C(N[C@H]1COC(=O)[C@@H](NC(=O)C2=CC=CC(O)=C2O)COC(=O)[C@@H](NC(=O)C2=C(O)C(O)=CC([C@@H]3O[C@H](CO)[C@@H](O)[C@H](O)[C@H]3O)=C2)COC1=O)C1=CC=CC(O)=C1O.O=C1C=CN([C@@H]2O[C@H](COP(=O)([O-])OP(=O)([O-])O[C@H]3O[C@H](CO)[C@@H](O)[C@H](O)[C@H]3O)[C@@H](O)[C@H]2O)C(=O)N1>>O=C(N[C@H]1COC(=O)[C@@H](NC(=O)C2=CC=CC(O)=C2O)COC(=O)[C@@H](NC(=O)C2=C(O)C(O)=CC([C@@H]3O[C@H](CO)[C@@H](O)[C@H](O)[C@H]3O)=C2)COC1=O)C1=CC([C@@H]2O[C@H](CO)[C@@H](O)[C@H](O)[C@H]2O)=CC(O)=C1O.O=C1C=CN([C@@H]2O[C@H](COP(=O)([O-])OP(=O)([O-])[O-])[C@@H](O)[C@H]2O)C(=O)N1.[H+]
Status: approved, chemically balanced.
Cross-references: MetaCyc RXN-20005; KEGG R12470

Enzymes curated in Swiss-Prot (1 proteins, 1 organisms):
- Escherichia coli O6:H1 (strain CFT073 / ATCC 700928 / UPEC): iroB, Enterobactin C-glucosyltransferase (A0A0H2V630; physiological direction left-to-right; experimental; PMID:15598734, PMID:24960592)

Literature: PMID:15598734
